Relations of Homo sapiens KRT17P2 in Comparative Toxicogenomics Database, through Pathway Commons

KRT17P2 is affected by S-(1,2-dichlorovinyl)-L-cysteine [PMID 35811015]; lipopolysaccharide [PMID 35811015]; sodium arsenite [PMID 34032870].